Diagram illustrating the PS–Tyro3–Akt cell survival signaling pathways
Protein S Protects Neurons from Excitotoxic Injury by Activating the TAM Receptor Tyro3–Phosphatidylinositol 3-Kinase–Akt Pathway through Its Sex Hormone-Binding Globulin-Like Region. Zhihui Zhong, et al. J Neurosci. 2010 Nov 17;30(46):15521-15534. PMC3012432, Figure 7

A diagram illustrating the PS–Tyro3–Akt cell survival signaling pathways. Activation of the PS–Tyro3–PI3K–Akt axis (blue) phosphorylates Mdm2 and Bad, the Akt substrates. pMdm2 lowers p53, a key upstream initiator of apoptosis in neurons, which downregulates Bax, the proapoptotic Bcl-2 family member and a transcriptional product of p53. Bad (Bcl2/Bcl-XL antagonist), a proapoptotic member of the Bcl-2 family, is inactivated by Akt-mediated phosphorylation. PS-induced changes in Bax, Bcl-2, and Bcl-XL stabilize the mitochondrial membranes, prevent drop in ATP and mitochondrial membrane potential, and inhibit caspase-9 activation. In addition to the presently demonstrated PS-mediated inhibition of caspase-dependent nuclear translocation of AIF, activated Akt can also protect against caspase-independent cell death and/or block AIF translocation in a caspase-independent manner, as reported by others (; ; ).

Possible Homo sapiens genes, matched automatically to the figure's text: TYRO3, MDM2, BAD, BAX
